Relations of Homo sapiens LGR6 in Comparative Toxicogenomics Database, through Pathway Commons
This database curates links between chemicals and genes. Its gene-to-gene pairs are inferred by rule, often only because both genes are linked to the same chemical, so the cited papers may not show a direct effect.

LGR6 has its expression controlled by INS [PMID 28628672]; PPARA [PMID 19710929].
LGR6 is affected by 3-isobutyl-1-methyl-7H-xanthine [PMID 28628672]; Aflatoxin B2 alpha [PMID 30157460]; CGP 52608 [PMID 28238834]; N(alpha)-methyl-L-tryptophan [PMID 31054353]; aflatoxin B1 [PMID 27153756, 30157460]; benzo[a]pyrene [PMID 27901495]; benzo[e]pyrene [PMID 30157460]; bisphenol A [PMID 32387340]; bisphenol F [PMID 28628672]; dexamethasone [PMID 28628672]; indometacin [PMID 28628672]; methapyrilene [PMID 30157460]; nickel atom [PMID 24768652, 25583101]; pirinixic acid [PMID 19710929]; rotenone [PMID 29955902]; silicon dioxide [PMID 25895662]; valproic acid [PMID 25979313, 29154799].
LGR6 is in a complex with RORA.